Reaction: Cystyl-Glutaminyl-Methionine (MNXM744678) [side 1] = Cystyl-Glutaminyl-Methionine (MNXM744678) [side 2]
Mass and charge balanced. Transport between compartments.

The same reaction in each source database:
- BiGG: Cystyl-Glutaminyl-Methionine [model boundary] = Cystyl-Glutaminyl-Methionine [extracellular]

Names: Exchange of CysGlnMet

Source identifiers: BiGG EX_cysglnmet_e
MetaNetX MNXR156732
